MNXR198430: reaction in the MetaNetX namespace

Reaction: deoxymupirocin C (MNXM1372378) + H(+) (MNXM1) + NADPH (MNXM738702) = NADP(+) (MNXM5) + deoxymupirocin F (MNXM819126)
Mass and charge balanced.

The same reaction in each source database:
- ModelSEED rxn41431: NADP + deoxymupirocin F = NADPH + H+ + deoxymupirocin C
